Pathway figure: TBR signaling pathway in normal human keratinocytes and squamous carcinoma cells
Paper: Cancer-Associated Transforming Growth Factor β Type II Receptor Gene Mutant Causes Activation of Bone Morphogenic Protein-Smads and Invasive Phenotype. Savita Bharathy, et al. Cancer Res. ;68(6):1656-1666. PMC2667898, Figure 6
Text mining of the figure suggests these Homo sapiens genes: SMAD5, SMAD2, SMAD1, SMAD4, TGFBR2, SMAD9, SMAD3, SMAD6, SMAD7, TGFBR1

Caption: Proposed model of TβR signaling pathway in normal human keratinocytes and squamous carcinoma cells. In normal human keratinocytes (exemplified by HaCaT cells), TGFβ binds to the TβRII and activates the classic Smad2/3 pathway via TβRI (Alk-5). In addition, our studies indicate that TGFβ can activate BMP-Smads (Smad1 and Smad5) in a TβRI (Alk-5)-dependent manner. In analogy with endothelial cells, we assume that one of the BMP type I receptors is involved in this process (Alk-x), with Alk-2 being the leading candidate. Moreover, one might speculate that the Smad2/3 arm of the signaling pathway mediates the homeostatic function of TGFβ, whereas the Smad1/5 arm is involved in the tissue injury response. In the case of some cancer-associated TβRII mutants (exemplified by TβRIIE526Q in SqCC/Y1 cells), both arms of the TGFβ/Smad pathway are abrogated. In contrast, in the case of TβRIIR537P-mutant A253 cells, the TβRII/Alk-5/Smad2/3 pathway is also abrogated, resulting in loss of TGFβ-mediated growth control. However, the Smad1/5 pathway is constitutively activated in an Alk-5-independent manner, apparently resulting in increased EMT, cell migration, and invasion. Thus, this type of mutant has a dual-function phenotype, associated with loss of one arm of the TGFβ/Smad pathway and activation of the second arm. Moreover, our studies indicate that this gain of function is inhibitable by the dual-receptor kinase inhibitor LY2109761, while it is resistant to selective TβRI kinase inhibitors.
